MNXR181950: aldehyde dehydrogenase [NAD(P)+]

Reaction: NADH (MNXM10) + (11E,13Z)-icosa-11,14-dienoate (MNXM30419) = isopimara-7,15-dienal (MNXM734844) + NAD(+) (MNXM8) + H2O (WATER)
Not balanced or not checked.
Compounds:
- NADH (MNXM10; chebi:57945), C21H27N7O14P2, charge -2, SMILES NC(=O)C1=CN([C@@H]2O[C@H](COP(=O)([O-])OP(=O)([O-])OC[C@H]3O[C@@H](N4C=NC5=C4N=CN=C5N)[C@H](O)[C@@H]3O)[C@@H](O)[C@H]2O)C=CC1
- (11E,13Z)-icosa-11,14-dienoate (MNXM30419; metacycM:CPD-9844), C20H35O2, charge -1, SMILES CCCCCC/C=C\C=C\CCCCCCCCCC(=O)[O-]
- isopimara-7,15-dienal (MNXM734844; chebi:52485), C20H30O, charge 0, SMILES C=C[C@@]1(C)CC[C@H]2C(=CC[C@@H]3[C@]2(C)CCC[C@@]3(C)C=O)C1
- NAD(+) (MNXM8; chebi:57540), C21H26N7O14P2, charge -1, SMILES NC(=O)C1=CC=C[N+]([C@@H]2O[C@H](COP(=O)([O-])OP(=O)([O-])OC[C@H]3O[C@@H](N4C=NC5=C4N=CN=C5N)[C@H](O)[C@@H]3O)[C@@H](O)[C@H]2O)=C1
- H2O (WATER; mnx:WATER), H2O, charge 0, SMILES [H]O[H]
EC numbers: 1.2.1.5 (aldehyde dehydrogenase [NAD(P)(+)])

The same reaction in each source database:
- ModelSEED rxn36640 (aldehyde dehydrogenase [NAD(P)+]; ALDEHYDE-DEHYDROGENASE-NADORNOP+-RXN.c.metaexp.CPD-8728_CPD-9844_NAD_NADH; ALDH; aldehyde:NAD(P)+ oxidoreductase): H2O + NAD + 4 H+ + Isopimaradienal = NADH + (11E,13Z)-eicosadienoate
